Olfr1243 (MGI:MGI:3031077)
Organism: Mus musculus
Type: Gene Ontology causal activity model

Annotated activities:
- Or4a71 acts causally upstream of or within G protein-coupled receptor signaling pathway [sequence alignment: PMID 14611657]
- Or4a71 acts causally upstream of or within sensory perception of smell [sequence alignment: PMID 14611657]
- Or4a71 has olfactory receptor activity [sequence alignment: PMID 14611657]
Other statements:
- Or4a71 (located in membrane) [sequence alignment: PMID 14611657]